Adgrf1 (MGI:MGI:1924846)
GO-CAM causal activity model. Organism: Mus musculus.

Annotated activities:
- Adgrf1 has G protein-coupled receptor activity; input N-(4Z,7Z,10Z,13Z,16Z,19Z)-docosahexaenoylethanolamine [PMID 27759003]
- Adgrf1 acts causally upstream of or within memory [PMID 27759003]
- Adgrf1 acts causally upstream of or within cellular response to cAMP [PMID 27759003]
- Adgrf1 acts causally upstream of or within synapse assembly (occurs in neuron) [PMID 27759003]
- Adgrf1 acts causally upstream of or within neuron projection development [PMID 27759003]
- Adgrf1 acts causally upstream of or within adenylate cyclase-activating G protein-coupled receptor signaling pathway [PMID 27759003]
- Adgrf1 has protein binding; input Gnas [PMID 27759003]
Other statements:
- Adgrf1 (located in plasma membrane) [PMID 27759003]